Organism: Homo sapiens
Source: UniProt keyword, keyword

Members (6):
1. FAH, GSTZ1, HGD, HPD, PAH, TAT

Category: Phenylalanine catabolism